Pathway figure: Genome-Wide Expression Profiling Identifies Type 1 Interferon Response Pathways in Active Tuberculosis
Paper: Genome-Wide Expression Profiling Identifies Type 1 Interferon Response Pathways in Active Tuberculosis. Tom H. M. Ottenhoff, et al. PLoS One. 2012;7(9):e45839. PMC3448682, F7
Text mining of the figure suggests these Homo sapiens genes: TNFAIP2, TRAFD1, MEFV, CD40, GBP4, IFNB1, PIM1, IL15RA, OAS1, OAS2, UBE2L6
Text mining of the figure suggests these Mus musculus genes: Tnfaip2, Trafd1, Mefv, Cd40, Gbp4, Ifnb1, Pim1, Il15ra, Oas2, Ifna2, Ube2l6

Caption: Ingenuity pathway analysis of the genes differentially regulated and common to the three systems described above (in orange). Network of genes in the interferon 1 signaling pathways that were found to be common in active TB patients, BCG-infected THP-1 cells at 20 hours and mice infected with active TB are illustrated. The lines in between genes represent known interactions, with solid lines representing direct interactions and dashed lines representing indirect interactions.
